sphinga-4E,14Z-dienine-1-phosphate(in) = sphinga-4E,14Z-dienine-1-phosphate(out)
Rhea reaction RHEA:70207

Left side:
- sphinga-4E,14Z-dienine-1-phosphate [sphinga-4E,14Z-dienine-1-phosphate(1−)] (inside): CHEBI:149632; formula C18H35NO5P, charge -1; SMILES CCC/C=C\CCCCCCCC/C=C/[C@@H](O)[C@@H]([NH3+])COP(=O)([O-])[O-]
Right side:
- sphinga-4E,14Z-dienine-1-phosphate [sphinga-4E,14Z-dienine-1-phosphate(1−)] (outside): CHEBI:149632; formula C18H35NO5P, charge -1; SMILES CCC/C=C\CCCCCCCC/C=C/[C@@H](O)[C@@H]([NH3+])COP(=O)([O-])[O-]
Reaction SMILES (left to right): CCC/C=C\CCCCCCCC/C=C/[C@@H](O)[C@@H]([NH3+])COP(=O)([O-])[O-]>>CCC/C=C\CCCCCCCC/C=C/[C@@H](O)[C@@H]([NH3+])COP(=O)([O-])[O-]
Status: approved, transport across a membrane, chemically balanced.
Specific form of: a sphingoid 1-phosphate(in) = a sphingoid 1-phosphate(out) (RHEA:87707)

Enzymes curated in Swiss-Prot (3 proteins, 3 organisms):
- Mus musculus (Mouse): Mfsd2b, Sphingosine-1-phosphate transporter MFSD2B (Q3T9M1; experimental; PMID:33863882)
- Homo sapiens (Human): MFSD2B, Sphingosine-1-phosphate transporter MFSD2B (A6NFX1; by similarity)
- Xenopus tropicalis (Western clawed frog) (Silurana tropicalis): mfsd2b, Sphingosine-1-phosphate transporter MFSD2B (A4IH46; by similarity)

Literature: PMID:33863882
